Data on one enzyme class from the literature (BRENDA) (part 4 of 11)
Reaction: 5,10-methylenetetrahydrofolate + glycine + H2O = tetrahydrofolate + L-serine
Natural substrates and products in Plasmodium falciparum: 5,10-methylenetetrahydrofolate + glycine + H2O -> tetrahydrofolate + L-serine [Read 2010]; (6S)-tetrahydrofolate + D-serine <=> 5,10-methylenetetrahydrofolate + glycine + H2O [Pinthong 2014]; (6S)-tetrahydrofolate + L-serine <=> 5,10-methylenetetrahydrofolate + glycine + H2O [Pinthong 2014]; 5,10-methylenetetrahydrofolate + glycine + H2O <=> tetrahydrofolate + L-serine [Pinthong 2014, Witschel 2015]; 5,10-methylenetetrahydrofolate + glycine + H2O <=> tetrahydrofolate + D-serine [Pinthong 2014]; Plasmodium SHMT can use D-serine and L-serine as a substrate [Pinthong 2014]; tetrahydrofolate + L-serine <=> 5,10-methylenetetrahydrofolate + glycine + H2O [Witschel 2015]
Substrates and products in Plasmodium falciparum: D-serine + tetrahydrofolate -> glycine + 5,10-methylenetetrahydrofolate + H2O (the catalytic efficiency for D-serine is 580fold lower than that of L-serine) [Maenpuen 2009]; L-serine + tetrahydrofolate -> glycine + 5,10-methylenetetrahydrofolate + H2O (only (6S)-tetrahydrofolate can serve as a substrate for His6-tagged SHMT, the presence of (6R)-tetrahydrofolate has no interference to the reaction) [Maenpuen 2009]; L-serine + tetrahydrofolate -> glycine + 5,10-methylenetetrahydrofolate + H2O [Pang 2009]
Cofactors in Plasmodium falciparum: pyridoxal 5'-phosphate [Maenpuen 2009, Witschel 2015]; pyridoxal 5'-phosphate (dependent on, the apo enzyme has some enzyme activity in the absence of pyridoxal 5'-phosphate but this activity is only slightly above background and can be due to incomplete removal of pyridoxal 5'-phosphate) [Pang 2009]; 5,10-methylenetetrahydrofolate [Pinthong 2014]; pyridoxal 5'-phosphate (dependent on. The binding environment of PLP in human and Plasmodium enzymes is significantly different) [Pinthong 2014]; tetrahydrofolate [Pinthong 2014]
Inhibitors (-) in Plasmodium falciparum: in order to act as selective ligands for the active site, the tails of the 5-formyl-6-hydrofolic acid analogues as potential selective inhibitors should be short to avoid the repulsive interactions with residues Lys138, Lys139 and Lys140 of the active site of SHMT, the tails may be longer, but in that case they must possess both negative and positive charges at the right positions, in order to explore their interactions with Lys138, Lys139, Lys140 and Glu137, prototypes with negative total charge have greater affinity for Plasmodium falciparum SHMT than for human SHMT [Franca 2006]; glycine (glycine inhibits His6-tagged SHMT competitively with respect to serine and non-competitively with respect to tetrahydrofolate) [Maenpuen 2009]; 1843U89 [Pang 2009]; AG331 [Pang 2009]; AG337 [Pang 2009]; D1694 [Pang 2009]; GR1 [Pang 2009]; methotrexate [Pang 2009]; permetrexed [Pang 2009]; pyrimethamine [Pang 2009]; WR99210 [Pang 2009]; Thiosemicarbazide [Pinthong 2014]; (4R)-6-amino-4-(5-cyano-3'-fluoro[1,1'-biphenyl]-3-yl)-3-methyl-4-(propan-2-yl)-2,4-dihydropyrano[2,3-c]pyrazole-5-carbonitrile [Witschel 2015]; (4R,4S)-5-cyano-4-(3-cyano-5-[5-[((S)-1,3-dicarboxypropyl)-carbamoyl]thiophen-2-yl]phenyl)-3-methyl-4-(propan-2-yl)-2,4-dihydropyrano[2,3-c]pyrazol-6-aminium trifluoroacetate [Witschel 2015]; (4S)-6-amino-4-(5-cyano-3'-fluoro[1,1'-biphenyl]-3-yl)-3-methyl-4-(propan-2-yl)-2,4-dihydropyrano[2,3-c]pyrazole-5-carbonitrile [Witschel 2015]; 3'-[6-amino-5-cyano-3-methyl-4-(propan-2-yl)-2,4-dihydropyrano[2,3-c]pyrazol-4-yl]-5'-cyano[1,1'-biphenyl]-3-carboxylic acid [Witschel 2015]; 5-[3-[6-amino-5-cyano-3-methyl-4-(propan-2-yl)-2,4-dihydropyrano[2,3-c]pyrazol-4-yl]-5-cyanophenyl]-N,N-dimethylthiophene-2-carboxamide [Witschel 2015]; 5-[3-[6-amino-5-cyano-3-methyl-4-(propan-2-yl)-2,4-dihydropyrano[2,3-c]pyrazol-4-yl]-5-cyanophenyl]-N-[3-(diethylamino)propyl]thiophene-2-carboxamide [Witschel 2015]; 5-[3-[6-amino-5-cyano-3-methyl-4-(propan-2-yl)-2,4-dihydropyrano[2,3-c]pyrazol-4-yl]-5-cyanophenyl]thiophene-2-carboxylic acid [Witschel 2015]; 6-amino-3-methyl-4-[3-(morpholin-4-yl)-5-(trifluoromethyl)phenyl]-4-(propan-2-yl)-2,4-dihydropyrano[2,3-c]pyrazole-5-carbonitrile [Witschel 2015]; 6-amino-4-(3,5-dichlorophenyl)-3-methyl-4-(propan-2-yl)-2,4-dihydropyrano[2,3-c]pyrazole-5-carbonitrile [Witschel 2015]; 6-amino-4-(5-cyano-3'-fluoro[1,1'-biphenyl]-3-yl)-3-methyl-4-(propan-2-yl)-2,4-dihydropyrano[2,3-c]pyrazole-5-carbonitrile [Witschel 2015]
Inhibitors (-) in Plasmodium falciparum: 6-amino-4-[3-cyano-5-(piperazin-1-yl)phenyl]-3-methyl-4-(propan-2-yl)-2,4-dihydropyrano[2,3-c]pyrazole-5-carbonitril [Witschel 2015]; 6-amino-5-cyano-4-[3-cyano-5-(5-[[3-(morpholin-4-ium-4-yl)propyl]carbamoyl]thiophen-2-yl)phenyl]-3-methyl-4-isopropyl-2,4-dihydropyrano[2,3-c]pyrazol-1-ium bis-(trifluoroacetate) [Witschel 2015]; benzyl 4-[3-[6-amino-5-cyano-3-methyl-4-(propan-2-yl)-2,4-dihydropyrano[2,3-c]pyrazol-4-yl]-5-cyanophenyl]piperazine-1-carboxylate [Witschel 2015]; benzyl 5-[3-[(4R)-6-amino-5-cyano-3-methyl-4-(propan-2-yl)-2,4-dihydropyrano[2,3-c]pyrazol-4-yl]-5-cyanophenyl]thiophene-2-carboxylate [Witschel 2015]; benzyl 5-[3-[(4S)-6-amino-5-cyano-3-methyl-4-(propan-2-yl)-2,4-dihydropyrano[2,3-c]pyrazol-4-yl]-5-cyanophenyl]thiophene-2-carboxylate [Witschel 2015]; benzyl 5-[3-[6-amino-5-cyano-3-methyl-4-(propan-2-yl)-2,4-dihydropyrano[2,3-c]pyrazol-4-yl]-5-cyanophenyl]thiophene-2-carboxylate [Witschel 2015]; ethyl 4-[[3-[6-amino-5-cyano-3-methyl-4-(propan-2-yl)-2,4-dihydropyrano[2,3-c]pyrazol-4-yl]-5-cyanophenyl](methyl)amino]butanoate [Witschel 2015]; methyl 3'-[6-amino-5-cyano-3-methyl-4-(propan-2-yl)-2,4-dihydropyrano[2,3-c]pyrazol-4-yl]-5'-chloro[1,1'-biphenyl]-4-carboxylate [Witschel 2015]; methyl 5-[3-[(4R)-6-amino-5-cyano-3-methyl-4-(propan-2-yl)-2,4-dihydropyrano[2,3-c]pyrazol-4-yl]-5-cyanophenyl]thiophene-2-carboxylate [Witschel 2015]; methyl 5-[3-[(4S)-6-amino-5-cyano-3-methyl-4-(propan-2-yl)-2,4-dihydropyrano[2,3-c]pyrazol-4-yl]-5-cyanophenyl]thiophene-2-carboxylate [Witschel 2015]; methyl 5-[3-[6-amino-5-cyano-3-methyl-4-(propan-2-yl)-2,4-dihydropyrano[2,3-c]pyrazol-4-yl]-5-cyanophenyl]thiophene-2-carboxylate [Witschel 2015]
IC50 in Plasmodium falciparum: 0.125 mM for WR99210 (in 50 mM Tris-HCl pH 8.0, at 37°C) [Pang 2009]; 0.15 mM for 1843U89 (in 50 mM Tris-HCl pH 8.0, at 37°C) [Pang 2009]; 0.15 mM for GR1 (in 50 mM Tris-HCl pH 8.0, at 37°C) [Pang 2009]; 0.15 mM for AG331 (in 50 mM Tris-HCl pH 8.0, at 37°C) [Pang 2009]; 0.2 mM for AG337 (in 50 mM Tris-HCl pH 8.0, at 37°C) [Pang 2009]; 0.5 mM for methotrexate (IC50 above 0.5 mM, in 50 mM Tris-HCl pH 8.0, at 37°C) [Pang 2009]; 0.5 mM for pyrimethamine (IC50 above 0.5 mM, in 50 mM Tris-HCl pH 8.0, at 37°C) [Pang 2009]; 0.5 mM for permetrexed (IC50 above 0.5 mM, in 50 mM Tris-HCl pH 8.0, at 37°C) [Pang 2009]; 0.5 mM for D1694 (IC50 above 0.5 mM, in 50 mM Tris-HCl pH 8.0, at 37°C) [Pang 2009]; 0.00006 mM for methyl 5-[3-[(4S)-6-amino-5-cyano-3-methyl-4-(propan-2-yl)-2,4-dihydropyrano[2,3-c]pyrazol-4-yl]-5-cyanophenyl]thiophene-2-carboxylate (at pH 7.0, temperature not specified in the publication) [Witschel 2015]; 0.00017 mM for benzyl 5-[3-[(4S)-6-amino-5-cyano-3-methyl-4-(propan-2-yl)-2,4-dihydropyrano[2,3-c]pyrazol-4-yl]-5-cyanophenyl]thiophene-2-carboxylate (at pH 7.0, temperature not specified in the publication) [Witschel 2015]; 0.00021 mM for 6-amino-4-(5-cyano-3'-fluoro[1,1'-biphenyl]-3-yl)-3-methyl-4-(propan-2-yl)-2,4-dihydropyrano[2,3-c]pyrazole-5-carbonitrile (at pH 7.0, temperature not specified in the publication) [Witschel 2015]; 0.00021 mM for methyl 3'-[6-amino-5-cyano-3-methyl-4-(propan-2-yl)-2,4-dihydropyrano[2,3-c]pyrazol-4-yl]-5'-chloro[1,1'-biphenyl]-4-carboxylate (at pH 7.0, temperature not specified in the publication) [Witschel 2015]; 0.00022 mM for 3'-[6-amino-5-cyano-3-methyl-4-(propan-2-yl)-2,4-dihydropyrano[2,3-c]pyrazol-4-yl]-5'-cyano[1,1'-biphenyl]-3-carboxylic acid (at pH 7.0, temperature not specified in the publication) [Witschel 2015]; 0.00027 mM for 5-[3-[6-amino-5-cyano-3-methyl-4-(propan-2-yl)-2,4-dihydropyrano[2,3-c]pyrazol-4-yl]-5-cyanophenyl]-N,N-dimethylthiophene-2-carboxamide (at pH 7.0, temperature not specified in the publication) [Witschel 2015]; 0.00029 mM for 6-amino-4-(3,5-dichlorophenyl)-3-methyl-4-(propan-2-yl)-2,4-dihydropyrano[2,3-c]pyrazole-5-carbonitrile (at pH 7.0, temperature not specified in the publication) [Witschel 2015]; 0.00037 mM for (4R)-6-amino-4-(5-cyano-3'-fluoro[1,1'-biphenyl]-3-yl)-3-methyl-4-(propan-2-yl)-2,4-dihydropyrano[2,3-c]pyrazole-5-carbonitrile (at pH 7.0, temperature not specified in the publication) [Witschel 2015]; 0.00037 mM for methyl 5-[3-[6-amino-5-cyano-3-methyl-4-(propan-2-yl)-2,4-dihydropyrano[2,3-c]pyrazol-4-yl]-5-cyanophenyl]thiophene-2-carboxylate (at pH 7.0, temperature not specified in the publication) [Witschel 2015]
IC50 in Plasmodium falciparum: 0.00042 mM for benzyl 5-[3-[6-amino-5-cyano-3-methyl-4-(propan-2-yl)-2,4-dihydropyrano[2,3-c]pyrazol-4-yl]-5-cyanophenyl]thiophene-2-carboxylate (at pH 7.0, temperature not specified in the publication) [Witschel 2015]; 0.00047 mM for (4S)-6-amino-4-(5-cyano-3'-fluoro[1,1'-biphenyl]-3-yl)-3-methyl-4-(propan-2-yl)-2,4-dihydropyrano[2,3-c]pyrazole-5-carbonitrile (at pH 7.0, temperature not specified in the publication) [Witschel 2015]; 0.00048 mM for 6-amino-3-methyl-4-[3-(morpholin-4-yl)-5-(trifluoromethyl)phenyl]-4-(propan-2-yl)-2,4-dihydropyrano[2,3-c]pyrazole-5-carbonitrile (at pH 7.0, temperature not specified in the publication) [Witschel 2015]; 0.00056 mM for ethyl 4-[[3-[6-amino-5-cyano-3-methyl-4-(propan-2-yl)-2,4-dihydropyrano[2,3-c]pyrazol-4-yl]-5-cyanophenyl](methyl)amino]butanoate (at pH 7.0, temperature not specified in the publication) [Witschel 2015]; 0.00542 mM for methyl 5-[3-[(4R)-6-amino-5-cyano-3-methyl-4-(propan-2-yl)-2,4-dihydropyrano[2,3-c]pyrazol-4-yl]-5-cyanophenyl]thiophene-2-carboxylate (at pH 7.0, temperature not specified in the publication) [Witschel 2015]
KM in Plasmodium falciparum: 0.071 mM for D-serine (apparent value, in 50 mM HEPES, pH 8.0 containing 0.5 mM EDTA, 1 mM dithiothreitol, at 25°C) [Maenpuen 2009]; 0.193 mM for tetrahydrofolate (in 50 mM HEPES buffer, pH 7.45, at 25°C) [Maenpuen 2009]; 0.251 mM for L-serine (in phosphate buffer, pH 7.45, at 25°C) [Maenpuen 2009]; 0.253 mM for tetrahydrofolate (in phosphate buffer, at 25°C) [Maenpuen 2009]; 0.371 mM for L-serine (in 50 mM HEPES buffer, pH 7.45, at 25°C) [Maenpuen 2009]; 0.7 mM for L-serine (in 50 mM Tris-HCl pH 8.0, at 37°C) [Pang 2009]; 3.4 mM for tetrahydrofolate (in 50 mM Tris-HCl pH 8.0, at 37°C) [Pang 2009]
kcat in Plasmodium falciparum: 0.246 s-1 for D-serine (apparent value, in 50 mM HEPES, pH 8.0 containing 0.5 mM EDTA, 1 mM dithiothreitol, at 25°C) [Maenpuen 2009]; 0.43 s-1 for L-serine (in phosphate buffer, pH 7.45, at 25°C) [Maenpuen 2009]; 0.74 s-1 for L-serine (in 50 mM HEPES buffer, pH 7.45, at 25°C) [Maenpuen 2009]; 0.16 s-1 for L-serine (in 50 mM Tris-HCl pH 8.0, at 37°C) [Pang 2009]
kcat/KM in Plasmodium falciparum: 0.00346 mM-1 s-1 for D-serine (apparent value, in 50 mM HEPES, pH 8.0 containing 0.5 mM EDTA, 1 mM dithiothreitol, at 25°C) [Maenpuen 2009]; 1.99 mM-1 s-1 for L-serine (in 50 mM HEPES buffer, pH 7.45, at 25°C) [Maenpuen 2009]
Function in Plasmodium falciparum: both PfSHMTc and PfSHMTm show dynamic, stage-dependent localization among the different compartments of the parasite and sequence analysis suggests they may also reversibly associate with each other, a factor that may be critical to folate cofactor function, given the apparent lack of enzymic activity of PfSHMTm [Read 2010]; physiological function (the enzyme is essential for the acquisition of one-carbon units for subsequent transfer reactions) [Read 2010]; evolution (the enzyme belongs to the alpha class of PLP-dependent enzymes. The ligand binding environment of enzymes SHMT from human and Plasmodium are different, overview) [Pinthong 2014]; physiological function (the enzyme is essential for parasite viability) [Pinthong 2014]
Localisation in Plasmodium falciparum: apicoplast (isozyme PfSHMTc in a stage-specific manner, isozyme PfSHMTc localization in this organelle is less restricted than for the mitochondrion and persists from the late trophozoite to the post-mitotic stages) [Read 2010]; cytoplasm (isozyme PfSHMTc during all stages) [Read 2010]; mitochondrion (isozyme PfSHMTc in a stage-specific manner. Isozyme PfSHMTm showa a distinctly more pronounced mitochondrial location through most of the erythrocytic cycle, presence of a mitochondrial signal sequence) [Read 2010]; patterns of localization of the two isoforms during the parasite erythrocytic cycle, overview. Both PfSHMTc and PfSHMTm are concentrated in the central region of the parasite that becomes the residual body on erythrocyte lysis and merozoite release [Read 2010]; nucleus (isozyme PfSHMTc during all stages) [Read 2010]
Source tissue in Plasmodium falciparum: merozoite (both PfSHMTc and PfSHMTm are concentrated in the central region of the parasite that becomes the residual body on erythrocyte lysis and merozoite release) [Read 2010]; trophozoite (early trophozoites lack visible organellar isozyme PfSHMTc, while it occurs during the mid-to-late trophozoite and schizont stages) [Read 2010]
Subunits in Plasmodium falciparum: homodimer (2 * 55000, calculated from amino acid sequence) [Maenpuen 2009]; homodimer (2 * 55000, His-tagged enzyme, SDS-PAGE) [Pang 2009]; x * 49800, recombinant His-tagged PfSHMTc, SDS-PAGE [Read 2010]
Molecular weight in Plasmodium falciparum: 55000 Da (2 * 55000, calculated from amino acid sequence) [Maenpuen 2009]; 85000 Da (native enzyme, SDS-PAGE) [Maenpuen 2009]; 55000 Da (2 * 55000, His-tagged enzyme, SDS-PAGE) [Pang 2009]; 81500 Da (calculated molecular weight) [Pang 2009]; 49800 Da (x * 49800, recombinant His-tagged PfSHMTc, SDS-PAGE) [Read 2010]
Temperature optimum in Plasmodium falciparum: 25 °C (assay at) [Pinthong 2014]
Temperature range in Plasmodium falciparum: unlike Plasmodium enzymes in which the activity is almost abolished at lower temperatures, the activity of human cytosolic SHMT still remains active below the temperature breakpoint [Pinthong 2014]
Stability in Plasmodium falciparum: the kcat value of the enzyme in phosphate buffer is about 60% of that measured in HEPES buffer [Maenpuen 2009]
Cloning in Plasmodium falciparum: His6-tagged enzyme is expressed in Escherichia coli BL21-CodonPlus (DE3)-RIL cells [Maenpuen 2009]; expressed in Escherichia coli BL21(DE3) and GS245(DE3) cells [Pang 2009]; genes pfshmt and PF14_ 0534, encoding isozymes PfSHMTc and PfSHMTm, respectively, DNA and amino acid sequence determination and analysis, recombinant expression of His-tagged full-length isozymes [Read 2010]
Purification in Plasmodium falciparum: Ni-Sepharose column chromatography, Sephadex G-25 gel filtration, and SP-Sepharose column chromatography [Maenpuen 2009]; the His-tagged enzyme is purified by His GraviTrap column chromatography, phenyl Sepharose column chromatography, and Superdex 200 gel filtration [Pang 2009]
Application in Plasmodium falciparum: analysis (molecular dynamics simulations and interaction energy analysis for compounds designed as potential selective inhibitors of Plasmodium falciparum SHMT based on the conformational and dynamics differences observed between the residues Asp146 and Glu137 in the active sites of human SHMT and Plasmodium falciparum SHMT, respectively) [Franca 2006]; medicine (SHMT is a potential target for antimalarial chemotherapy) [Maenpuen 2009]
Natural substrates and products in Plasmodium vivax: the enzyme catalyzes the conversion of L- and D-serine to glycine in a THFdependent reaction [Chitnumsub 2014]; (6S)-tetrahydrofolate + D-serine <=> 5,10-methylenetetrahydrofolate + glycine + H2O [Pinthong 2014]; (6S)-tetrahydrofolate + L-serine <=> 5,10-methylenetetrahydrofolate + glycine + H2O [Pinthong 2014]; 5,10-methylenetetrahydrofolate + glycine + H2O <=> tetrahydrofolate + L-serine [Pinthong 2014, Maenpuen 2015, Amornwatcharapong 2017, Witschel 2015]; 5,10-methylenetetrahydrofolate + glycine + H2O <=> tetrahydrofolate + D-serine [Pinthong 2014]; Plasmodium SHMT can use D-serine and L-serine as a substrate [Pinthong 2014]; serine hydroxymethyltransferase is a pyridoxal 5'-phosphate-dependent enzyme that catalyzes a hydroxymethyl group transfer from L-serine to tetrahydrofolate to yield glycine and 5,10-methylenetetrahydrofolate [Maenpuen 2015]; tetrahydrofolate + L-serine <=> 5,10-methylenetetrahydrofolate + glycine + H2O [Maenpuen 2015, Amornwatcharapong 2017, Witschel 2015]
Substrates and products in Plasmodium vivax: D-serine + tetrahydrofolate -> glycine + 5,10-methylenetetrahydrofolate + H2O (the binding affinity for D-serine is 150fold lower than that of L-serine) [Sopitthummakhun 2009]; L-serine + tetrahydrofolate -> glycine + 5,10-methylenetetrahydrofolate + H2O (L-serine is the physiological substrate) [Sopitthummakhun 2009]; SHMT also catalyzes the tetrahydrofolate-independent retro-aldol cleavage of 3-hydroxy amino acids [Sopitthummakhun 2009]; 5,10-methylenetetrahydrofolate + glycine + H2O <=> tetrahydrofolate + L-serine [Chitnumsub 2014]; 5,10-methylenetetrahydrofolate + glycine + H2O <=> tetrahydrofolate + D-serine [Chitnumsub 2014]; L- and D-serine substrate binding structure analysis, overview [Chitnumsub 2014]
Cofactors in Plasmodium vivax: pyridoxal 5'-phosphate (the Kd for binding of the enzyme and pyridoxal 5'-phosphate is 0.00014 mM) [Sopitthummakhun 2009]; 5,10-methylenetetrahydrofolate [Chitnumsub 2014, Pinthong 2014, Maenpuen 2015]; pyridoxal 5'-phosphate [Chitnumsub 2014, Amornwatcharapong 2017, Witschel 2015]; tetrahydrofolate (binding structure analysis) [Chitnumsub 2014]; pyridoxal 5'-phosphate (dependent on. The binding environment of PLP in human and Plasmodium enzymes is significantly different) [Pinthong 2014]; tetrahydrofolate [Pinthong 2014, Maenpuen 2015]; pyridoxal 5'-phosphate (dependent on) [Maenpuen 2015]
Inhibitors (-) in Plasmodium vivax: Thiosemicarbazide [Pinthong 2014]; (4R)-6-amino-4-(5-cyano-3'-fluoro[1,1'-biphenyl]-3-yl)-3-methyl-4-(propan-2-yl)-2,4-dihydropyrano[2,3-c]pyrazole-5-carbonitrile [Witschel 2015]; (4R,4S)-5-cyano-4-(3-cyano-5-[5-[((S)-1,3-dicarboxypropyl)-carbamoyl]thiophen-2-yl]phenyl)-3-methyl-4-(propan-2-yl)-2,4-dihydropyrano[2,3-c]pyrazol-6-aminium trifluoroacetate [Witschel 2015]; (4S)-6-amino-4-(5-cyano-3'-fluoro[1,1'-biphenyl]-3-yl)-3-methyl-4-(propan-2-yl)-2,4-dihydropyrano[2,3-c]pyrazole-5-carbonitrile [Witschel 2015]; 3'-[6-amino-5-cyano-3-methyl-4-(propan-2-yl)-2,4-dihydropyrano[2,3-c]pyrazol-4-yl]-5'-cyano[1,1'-biphenyl]-3-carboxylic acid [Witschel 2015]; 5-[3-[6-amino-5-cyano-3-methyl-4-(propan-2-yl)-2,4-dihydropyrano[2,3-c]pyrazol-4-yl]-5-cyanophenyl]-N,N-dimethylthiophene-2-carboxamide [Witschel 2015]; 5-[3-[6-amino-5-cyano-3-methyl-4-(propan-2-yl)-2,4-dihydropyrano[2,3-c]pyrazol-4-yl]-5-cyanophenyl]-N-[3-(diethylamino)propyl]thiophene-2-carboxamide [Witschel 2015]; 5-[3-[6-amino-5-cyano-3-methyl-4-(propan-2-yl)-2,4-dihydropyrano[2,3-c]pyrazol-4-yl]-5-cyanophenyl]thiophene-2-carboxylic acid [Witschel 2015]; 6-amino-3-methyl-4-[3-(morpholin-4-yl)-5-(trifluoromethyl)phenyl]-4-(propan-2-yl)-2,4-dihydropyrano[2,3-c]pyrazole-5-carbonitrile [Witschel 2015]; 6-amino-4-(3,5-dichlorophenyl)-3-methyl-4-(propan-2-yl)-2,4-dihydropyrano[2,3-c]pyrazole-5-carbonitrile [Witschel 2015]; 6-amino-4-(5-cyano-3'-fluoro[1,1'-biphenyl]-3-yl)-3-methyl-4-(propan-2-yl)-2,4-dihydropyrano[2,3-c]pyrazole-5-carbonitrile [Witschel 2015]; 6-amino-4-[3-cyano-5-(piperazin-1-yl)phenyl]-3-methyl-4-(propan-2-yl)-2,4-dihydropyrano[2,3-c]pyrazole-5-carbonitrile [Witschel 2015]; 6-amino-5-cyano-4-[3-cyano-5-(5-[[3-(morpholin-4-ium-4-yl)propyl]carbamoyl]thiophen-2-yl)phenyl]-3-methyl-4-isopropyl-2,4-dihydropyrano[2,3-c]pyrazol-1-ium bis-(trifluoroacetate) [Witschel 2015]; benzyl 4-[3-[6-amino-5-cyano-3-methyl-4-(propan-2-yl)-2,4-dihydropyrano[2,3-c]pyrazol-4-yl]-5-cyanophenyl]piperazine-1-carboxylate [Witschel 2015]; benzyl 5-[3-[(4R)-6-amino-5-cyano-3-methyl-4-(propan-2-yl)-2,4-dihydropyrano[2,3-c]pyrazol-4-yl]-5-cyanophenyl]thiophene-2-carboxylate [Witschel 2015]; benzyl 5-[3-[(4S)-6-amino-5-cyano-3-methyl-4-(propan-2-yl)-2,4-dihydropyrano[2,3-c]pyrazol-4-yl]-5-cyanophenyl]thiophene-2-carboxylate [Witschel 2015]; benzyl 5-[3-[6-amino-5-cyano-3-methyl-4-(propan-2-yl)-2,4-dihydropyrano[2,3-c]pyrazol-4-yl]-5-cyanophenyl]thiophene-2-carboxylate [Witschel 2015]; ethyl 4-[[3-[6-amino-5-cyano-3-methyl-4-(propan-2-yl)-2,4-dihydropyrano[2,3-c]pyrazol-4-yl]-5-cyanophenyl](methyl)amino]butanoate [Witschel 2015]
Inhibitors (-) in Plasmodium vivax: methyl 3'-[6-amino-5-cyano-3-methyl-4-(propan-2-yl)-2,4-dihydropyrano[2,3-c]pyrazol-4-yl]-5'-chloro[1,1'-biphenyl]-4-carboxylate [Witschel 2015]; methyl 5-[3-[(4R)-6-amino-5-cyano-3-methyl-4-(propan-2-yl)-2,4-dihydropyrano[2,3-c]pyrazol-4-yl]-5-cyanophenyl]thiophene-2-carboxylate [Witschel 2015]; methyl 5-[3-[(4S)-6-amino-5-cyano-3-methyl-4-(propan-2-yl)-2,4-dihydropyrano[2,3-c]pyrazol-4-yl]-5-cyanophenyl]thiophene-2-carboxylate [Witschel 2015]
KM in Plasmodium vivax: 0.14 mM for tetrahydrofolate (in 50 mM HEPES buffer (pH 7.0), at 25°C) [Sopitthummakhun 2009]; 0.18 mM for L-serine (in 50 mM HEPES buffer (pH 7.0), at 25°C) [Sopitthummakhun 2009]; 47 mM for D-serine (apparent value, in 50 mM HEPES buffer (pH 7.0), at 25°C) [Sopitthummakhun 2009]; kinetic analysis of ternary complex mechanism, determination of ligand binding, transient, single-turnover and bi-substrate steady-state kinetics, detailed overview. The enzyme can bind first to either L-serine or tetrahydrofolate. The dissociation constants for the enzyme-L-serine and enzyme-tetrahydrofolate complexes are 0.18 mM and 0.35 mM, respectively. The kinetic mechanism of PvSHMT occurs via a random-order model and glycine formation is the rate-limiting step of the enzyme reaction [Maenpuen 2015]; 0.038 mM for tetrahydrofolate (at pH 8.3, temperature not specified in the publication) [Amornwatcharapong 2017]; 0.042 mM for tetrahydrofolate (at pH 7.9, temperature not specified in the publication) [Amornwatcharapong 2017]; 0.048 mM for tetrahydrofolate (at pH 7.1, temperature not specified in the publication) [Amornwatcharapong 2017]; 0.051 mM for tetrahydrofolate (at pH 6.6, temperature not specified in the publication) [Amornwatcharapong 2017]; 0.054 mM for tetrahydrofolate (at pH 7.5, temperature not specified in the publication) [Amornwatcharapong 2017]; 0.11 mM for L-serine (at pH 7.9, temperature not specified in the publication) [Amornwatcharapong 2017]; 0.12 mM for L-serine (at pH 8.3, temperature not specified in the publication) [Amornwatcharapong 2017]; 0.2 mM for L-serine (at pH 7.5, temperature not specified in the publication) [Amornwatcharapong 2017]; 0.23 mM for L-serine (at pH 7.1, temperature not specified in the publication) [Amornwatcharapong 2017]; 0.3 mM for L-serine (at pH 6.6, temperature not specified in the publication) [Amornwatcharapong 2017]
kcat in Plasmodium vivax: 0.26 s-1 for D-serine (in 50 mM HEPES buffer (pH 7.0), at 25°C) [Sopitthummakhun 2009]; 0.98 s-1 for L-serine (in 50 mM HEPES buffer (pH 7.0), at 25°C) [Sopitthummakhun 2009]; 0.98 s-1 for tetrahydrofolate (in 50 mM HEPES buffer (pH 7.0), at 25°C) [Sopitthummakhun 2009]; 1.09 s-1 for L-serine (pH 7.0-8.0, 25°C) [Maenpuen 2015]; 0.41 s-1 for L-serine (at pH 8.3, temperature not specified in the publication) [Amornwatcharapong 2017]; 0.41 s-1 for tetrahydrofolate (at pH 8.3, temperature not specified in the publication) [Amornwatcharapong 2017]; 0.57 s-1 for L-serine (at pH 7.9, temperature not specified in the publication) [Amornwatcharapong 2017]; 0.57 s-1 for tetrahydrofolate (at pH 7.9, temperature not specified in the publication) [Amornwatcharapong 2017]; 0.81 s-1 for L-serine (at pH 7.5, temperature not specified in the publication) [Amornwatcharapong 2017]; 0.81 s-1 for tetrahydrofolate (at pH 7.5, temperature not specified in the publication) [Amornwatcharapong 2017]; 1.1 s-1 for L-serine (at pH 6.6, temperature not specified in the publication) [Amornwatcharapong 2017]; 1.1 s-1 for tetrahydrofolate (at pH 6.6, temperature not specified in the publication) [Amornwatcharapong 2017]; 1.41 s-1 for L-serine (at pH 7.1, temperature not specified in the publication) [Amornwatcharapong 2017]; 1.41 s-1 for tetrahydrofolate (at pH 7.1, temperature not specified in the publication) [Amornwatcharapong 2017]
kcat/KM in Plasmodium vivax: 3.4 mM-1 s-1 for L-serine (at pH 8.3, temperature not specified in the publication) [Amornwatcharapong 2017]; 3.7 mM-1 s-1 for L-serine (at pH 6.6, temperature not specified in the publication) [Amornwatcharapong 2017]; 4.1 mM-1 s-1 for L-serine (at pH 7.5, temperature not specified in the publication) [Amornwatcharapong 2017]; 5.2 mM-1 s-1 for L-serine (at pH 7.9, temperature not specified in the publication) [Amornwatcharapong 2017]; 6.1 mM-1 s-1 for L-serine (at pH 7.1, temperature not specified in the publication) [Amornwatcharapong 2017]; 11 mM-1 s-1 for tetrahydrofolate (at pH 8.3, temperature not specified in the publication) [Amornwatcharapong 2017]; 14 mM-1 s-1 for tetrahydrofolate (at pH 7.9, temperature not specified in the publication) [Amornwatcharapong 2017]; 15 mM-1 s-1 for tetrahydrofolate (at pH 7.5, temperature not specified in the publication) [Amornwatcharapong 2017]; 22 mM-1 s-1 for tetrahydrofolate (at pH 6.6, temperature not specified in the publication) [Amornwatcharapong 2017]; 29 mM-1 s-1 for tetrahydrofolate (at pH 7.1, temperature not specified in the publication) [Amornwatcharapong 2017]
Specific activity in Plasmodium vivax: isolated protein possesses functional activity as transformation into glycine auxotroph GS245 Escherichia coli shows that only pvshmt-transformed cells are able to complement the growth whereas the control cells require glycine supplementation [Leartsakulpanich 2008]; 0.16 µmol/min/mg (crude extract, in 50 mM HEPES (pH 7.0), 1 mM dithiothreitol and 0.5 mM EDTA at 25°C) [Sopitthummakhun 2009]; 1.86 µmol/min/mg (after 3.8fold purification, in 50 mM HEPES (pH 7.0), 1 mM dithiothreitol and 0.5 mM EDTA at 25°C) [Sopitthummakhun 2009]
Function in Plasmodium vivax: metabolism (the enzyme is involved in folate recycling and dTMP synthesis) [Chitnumsub 2014]; evolution (the enzyme belongs to the alpha class of PLP-dependent enzymes. The ligand binding environment of enzymes SHMT from human and Plasmodium are different, overview) [Pinthong 2014]; physiological function (the enzyme is essential for parasite viability) [Pinthong 2014]; physiological function (the enzyme is crucial for deoxythymidylate biosynthesis and a target for antimalarial drug development, the Plasmodium vivax enzyme catalyzes the reaction via a ternary complex mechanism) [Maenpuen 2015]
Localisation in Plasmodium vivax: cytosol (predicted to tbe cytosolic) [Leartsakulpanich 2008]
Variants in Plasmodium vivax: sequencing of 12 Plasmodium vivax SHMT isolates reveals limited polymorphisms in 3 noncoding regions [Leartsakulpanich 2008]
Subunits in Plasmodium vivax: dimer (predicted to be a dimer) [Leartsakulpanich 2008]; homodimer (2 * 49000, SDS-PAGE) [Sopitthummakhun 2009]
Molecular weight in Plasmodium vivax: 49000 Da (2 * 49000, SDS-PAGE) [Sopitthummakhun 2009]; 72400 Da (gel filtration) [Sopitthummakhun 2009]
pH optimum in Plasmodium vivax: 8 (in 50 mM HEPES) [Sopitthummakhun 2009]; 8 (assay at) [Chitnumsub 2014]; 7-8 (assay at) [Maenpuen 2015]; 7 [Amornwatcharapong 2017]
pH range in Plasmodium vivax: 6.5-10 [Sopitthummakhun 2009]
Temperature optimum in Plasmodium vivax: 25 °C (assay at) [Chitnumsub 2014, Pinthong 2014, Maenpuen 2015]
Temperature range in Plasmodium vivax: 5-30 °C (the catalytic activity increases upon temperature increment) [Sopitthummakhun 2009]; unlike Plasmodium enzymes in which the activity is almost abolished at lower temperatures, the activity of human cytosolic SHMT still remains active below the temperature breakpoint [Pinthong 2014]
Crystal structure in Plasmodium vivax: purified enzyme in a binary complex with L-serine and in a ternary complex with D-serine and (6R)-5-formyltetrahydrofolate, microbatch method, mixing of 0.001 ml of 0.38 mM protein in 0.86 mM PLP, 62 mM 2-mercaptoethanol, 87 mM Gly, L-Ser, or D-Ser, and 43 mM tetrahydrofolate, with 0.001 ml of well solution containing 20-21% w/v PEG 4000, 70-90 mM NaCl, 100 mM Tris-HCl, pH 8.5, 15% v/v trifluoroethanol, 20°C, 1-4 days, X-ray diffraction structure determination and analysis at 2.4-2.5 A resolution, molecular replacement [Chitnumsub 2014]; substrate binding structure analysis using crystal structure of the homodimeric PvSHMT in complex with D-serine and formyltetrahydrofolate, PDB ID 4OYT [Maenpuen 2015]; in complex with inhibitor, microbatch method, using 20-24% (w/v) PEG 4000, 0.06-0.12 M NaCl, 0.1 M Tris-HCl buffer, pH 8.5, and 10% (v/v) trifluoroethanol [Witschel 2015]
Cloning in Plasmodium vivax: expressed in Escherichia coli [Leartsakulpanich 2008]; expressed in Escherichia coli BL21(DE3) cells [Sopitthummakhun 2009, Amornwatcharapong 2017]; recombinant expression in Escherichia coli strain BL21(DE3) [Maenpuen 2015]
Purification in Plasmodium vivax: DEAE-Sepharose column chromatography, SP-Sepharose column chromatography, and Sephadex G-25 gel filtration [Sopitthummakhun 2009]; recombinant enzyme from Escherichia coli strain BL21(DE3) by polyethyleneimine precipitation, anion and cation exchange chromatography [Maenpuen 2015]; polyethyleneimine precipitation, SP-Sepharose column chromatography and DEAE-Sepharose column chromatography [Amornwatcharapong 2017]

Enzyme: EC 2.1.2.1: glycine hydroxymethyltransferase.
Protein in Plasmodium falciparum: studied in [Franca 2006, Pang 2009, Pinthong 2014, Witschel 2015]; strainTM4 [Maenpuen 2009]; one enzymatically functional SHMT isozyme, PfSHMTc, and one related, apparently inactive isoform, PfSHMTm, encoded by different genes pfshmt and PF14_ 0534, respectively [Read 2010]
Names used in Plasmodium falciparum: serine hydroxymethyltransferase [Franca 2006, Maenpuen 2009, Pang 2009, Read 2010, Pinthong 2014, Witschel 2015]; SHMT [Franca 2006, Maenpuen 2009, Pang 2009, Read 2010, Pinthong 2014, Witschel 2015]
Protein in Plasmodium vivax: A5K8L9 (putative) [Leartsakulpanich 2008]; studied in [Sopitthummakhun 2009, Pinthong 2014, Maenpuen 2015, Amornwatcharapong 2017]; A5K8L9 [Chitnumsub 2014, Witschel 2015]
Names used in Plasmodium vivax: PvSHMT [Leartsakulpanich 2008]; serine hydroxymethyltransferase [Leartsakulpanich 2008, Sopitthummakhun 2009, Chitnumsub 2014, Pinthong 2014, Maenpuen 2015, Amornwatcharapong 2017, Witschel 2015]; SHMT [Sopitthummakhun 2009, Chitnumsub 2014, Pinthong 2014, Maenpuen 2015, Amornwatcharapong 2017, Witschel 2015]

References:
[Franca 2006] Franca, T.C.; Wilter, A.; Ramalho, T.C.; Pascutti, P.G.; Figueroa-Villar, J.D. Molecular dynamics of the interaction of Plasmodium falciparum and human serine hydroxymethyltransferase with 5-formyl-6-hydrofolic acid analogues: design of new potential antimalarials (2006), J. Braz. Chem. Soc., 17, 1383-1392.
[Leartsakulpanich 2008] Leartsakulpanich, U.; Kongkasuriyachai, D.; Imwong, M.; Chotivanich, K.; Yuthavong, Y. Cloning and characterization of Plasmodium vivax serine hydroxymethyltransferase (2008), Parasitol. Int., 57, 223-228.
[Sopitthummakhun 2009] Sopitthummakhun, K.; Maenpuen, S.; Yuthavong, Y.; Leartsakulpanich, U.; Chaiyen, P. Serine hydroxymethyltransferase from Plasmodium vivax is different in substrate specificity from its homologues (2009), FEBS J., 276, 4023-4036.
[Maenpuen 2009] Maenpuen, S.; Sopitthummakhun, K.; Yuthavong, Y.; Chaiyen, P.; Leartsakulpanich, U. Characterization of Plasmodium falciparum serine hydroxymethyltransferase-A potential antimalarial target (2009), Mol. Biochem. Parasitol., 168, 63-73.
[Pang 2009] Pang, C.K.; Hunter, J.H.; Gujjar, R.; Podutoori, R.; Bowman, J.; Mudeppa, D.G.; Rathod, P.K. Catalytic and ligand-binding characteristics of Plasmodium falciparum serine hydroxymethyltransferase (2009), Mol. Biochem. Parasitol., 168, 74-83.
[Read 2010] Read, M.; Mueller, I.B.; Mitchell, S.L.; Sims, P.F.; Hyde, J.E. Dynamic subcellular localization of isoforms of the folate pathway enzyme serine hydroxymethyltransferase (SHMT) through the erythrocytic cycle of Plasmodium falciparum (2010), Malar. J., 9, 351.
[Chitnumsub 2014] Chitnumsub, P.; Jaruwat, A.; Riangrungroj, P.; Ittarat, W.; Noytanom, K.; Oonanant, W.; Vanichthanankul, J.; Chuankhayan, P.; Maenpuen, S.; Chen, C.J.; Chaiyen, P.; Yuthavong, Y.; Leartsakulpanich, U. Structures of Plasmodium vivax serine hydroxymethyltransferase: implications for ligand-binding specificity and functional control (2014), Acta Crystallogr. Sect. D, 70, 3177-3186.
[Pinthong 2014] Pinthong, C.; Maenpuen, S.; Amornwatcharapong, W.; Yuthavong, Y.; Leartsakulpanich, U.; Chaiyen, P. Distinct biochemical properties of human serine hydroxymethyltransferase compared with the Plasmodium enzyme: implications for selective inhibition (2014), FEBS J., 281, 2570-2583.
[Maenpuen 2015] Maenpuen, S.; Amornwatcharapong, W.; Krasatong, P.; Sucharitakul, J.; Palfey, B.A.; Yuthavong, Y.; Chitnumsub, P.; Leartsakulpanich, U.; Chaiyen, P. Kinetic mechanism and the rate-limiting step of Plasmodium vivax serine hydroxymethyltransferase (2015), J. Biol. Chem., 290, 8656-8665.
[Amornwatcharapong 2017] Amornwatcharapong, W.; Maenpuen, S.; Chitnumsub, P.; Leartsakulpanich, U.; Chaiyen, P. Human and Plasmodium serine hydroxymethyltransferases differ in rate-limiting steps and pH-dependent substrate inhibition behavior (2017), Arch. Biochem. Biophys., 630, 91-100 .
[Witschel 2015] Witschel, M.C.; Rottmann, M.; Schwab, A.; Leartsakulpanich, U.; Chitnumsub, P.; Seet, M.; Tonazzi, S.; Schwertz, G.; Stelzer, F.; Mietzner, T.; McNamara, C.; Thater, F.; Freymond, C.; Jaruwat, A.; Pinthong, C.; Riangrungroj, P.; Oufir, M.; Hamburger, M.; Maeser, P.; Sanz-Alonso, L.M.; Charman, S. Inhibitors of plasmodial serine hydroxymethyltransferase (SHMT) cocrystal structures of pyrazolopyrans with potent blood- and liver-stage activities (2015), J. Med. Chem., 58, 3117-3130 .